Pathway: flavonoid biosynthesis
Organism: Perilla frutescens (Beefsteak mint) (Perilla ocymoides)

Class: Secondary metabolite biosynthesis

Member: Chalcone synthase, gene CHS, UniProt O04111, EC 2.3.1.74
  (E)-4-coumaroyl-CoA + 3 malonyl-CoA + 3 H(+) = 2',4,4',6'-tetrahydroxychalcone + 3 CO2 + 4 CoA [RHEA:11128]
  Function: The primary product of this enzyme is 4,2',4',6'-tetrahydroxychalcone (also termed naringenin-chalcone or chalcone) which can under specific conditions spontaneously isomerize into naringenin.
